betulinate biosynthesis (MetaCyc pathway; reactions matched in BKMS-react)

- no enzyme assigned: lupeol + reduced [NADPH-hemoprotein reductase] + dioxygen = betulin + oxidized [NADPH-hemoprotein reductase] + H2O
   note: natural substrates, generic, protein
   ids: MetaCyc RXN-13497
- no enzyme assigned: betulin + reduced [NADPH-hemoprotein reductase] + dioxygen = betulinic aldehyde + oxidized [NADPH-hemoprotein reductase] + H2O
   note: natural substrates, generic, protein
   ids: MetaCyc RXN-13498
- no enzyme assigned: betulinic aldehyde + reduced [NADPH-hemoprotein reductase] + dioxygen = betulinate + oxidized [NADPH-hemoprotein reductase] + H2O + H+
   note: natural substrates, generic, protein
   ids: MetaCyc RXN-13499
Gene names in square brackets are Swiss-Prot proteins with that EC number.